chd8 (ZFIN:ZDB-GENE-030131-6320)
GO-CAM causal activity model. Organism: Danio rerio.

Annotated activities:
- chd8 acts causally upstream of or within enteric nervous system development [mutant phenotype: PMID 24998929]
- chd8 acts causally upstream of or within brain development [mutant phenotype: PMID 25294932]
- chd8 acts causally upstream of or within head development [mutant phenotype: PMID 24998929]